Sodium Dodecyl Sulfate
organism not stated, Comparative Toxicogenomics Database, MeSH D012967

Interactions in context:
- 2-chloro-5-nitrobenzanilide inhibits the reaction [Sodium Dodecyl Sulfate binds to and results in increased activity of PPARG protein] (PMID 24025786)
- Sodium Dodecyl Sulfate binds to and results in increased activity of PPARG protein (PMID 24025786)
- Sodium Dodecyl Sulfate promotes the reaction [TRPV1 protein results in increased uptake of Calcium] (PMID 17575321)

Effects on cell and tissue processes:
- Sodium Dodecyl Sulfate binds to and results in increased fat cell differentiation, in 3T3 Cells (PMID 24025786)
